MNXR99896: Glutamate-5-semialdehyde dehydrogenase, glyoxysome

Reaction: L-glutamate 5-semialdehyde + NADP(+) + phosphate = L-glutamyl 5-phosphate + H(+) + NADPH
Mass and charge balanced.
Compounds:
- L-glutamate 5-semialdehyde (MNXM1093051; chebi:58066), C5H9NO3, charge 0, SMILES [NH3+][C@@H](CCC=O)C(=O)[O-]
- NADP(+) (MNXM5; chebi:58349), C21H25N7O17P3, charge -3, SMILES NC(=O)C1=CC=C[N+]([C@@H]2O[C@H](COP(=O)([O-])OP(=O)([O-])OC[C@H]3O[C@@H](N4C=NC5=C4N=CN=C5N)[C@H](OP(=O)([O-])[O-])[C@@H]3O)[C@@H](O)[C@H]2O)=C1
- phosphate (MNXM9; chebi:43474), HO4P, charge -2, SMILES [H]OP(=O)([O-])[O-]
- L-glutamyl 5-phosphate (MNXM1280; chebi:58274), C5H8NO7P, charge -2, SMILES [NH3+][C@@H](CCC(=O)OP(=O)([O-])[O-])C(=O)[O-]
- H(+) (MNXM1; mnx:PROTON), H, charge 1, SMILES [H+]
- NADPH (MNXM738702; chebi:57783), C21H26N7O17P3, charge -4, SMILES NC(=O)C1=CN([C@@H]2O[C@H](COP(=O)([O-])OP(=O)([O-])OC[C@H]3O[C@@H](N4C=NC5=C4N=CN=C5N)[C@H](OP(=O)([O-])[O-])[C@@H]3O)[C@@H](O)[C@H]2O)C=CC1
EC numbers: 1.2.1.41 (glutamate-5-semialdehyde dehydrogenase)

The same reaction in each source database:
- BiGG G5DHx (Glutamate-5-semialdehyde dehydrogenase, glyoxysome): Nicotinamide adenine dinucleotide phosphate + Phosphate + L-Glutamate 5-semialdehyde = H+ + Nicotinamide adenine dinucleotide phosphate - reduced + L-Glutamate 5-phosphate
- BiGG G5SD (Glutamate-5-semialdehyde dehydrogenase): L-Glutamate 5-semialdehyde + Nicotinamide adenine dinucleotide phosphate + Phosphate = L-Glutamate 5-phosphate + H+ + Nicotinamide adenine dinucleotide phosphate - reduced
- BiGG G5SDym (Glutamate-5-semialdehyde dehydrogenase, mitochondria): L-Glutamate 5-semialdehyde + Nicotinamide adenine dinucleotide phosphate + Phosphate = H+ + Nicotinamide adenine dinucleotide phosphate - reduced + L-Glutamate 5-phosphate
- KEGG R03313 (L-glutamate-5-semialdehyde:NADP+ 5-oxidoreductase (phosphorylating)): L-Glutamate 5-semialdehyde + Orthophosphate + NADP+ <=> L-Glutamyl 5-phosphate + NADPH + H+
- MetaCyc GLUTSEMIALDEHYDROG-RXN: L-glutamate 5-semialdehyde + phosphate + NADP+ <= gamma-L-glutamyl 5-phosphate + NADPH + H+
- Rhea 19541: L-glutamate 5-semialdehyde + phosphate + NADP(+) = L-glutamyl 5-phosphate + NADPH + H(+)
- SABIO-RK 3127: Phosphate + NADP+ + L-Glutamate 5-semialdehyde = H+ + NADPH + L-Glutamyl 5-phosphate
- ModelSEED rxn02373 (L-glutamate-5-semialdehyde:NADP+ 5-oxidoreductase (phosphorylating); Glutamate-5-semialdehyde dehydrogenase; L-Glutamate-5-semialdehyde:NADP+ 5-oxidoreductase (phosphorylationg); R03313; beta-glutamylphosphate reductase; gamma-glutamyl phosphate reductase; glutamate semialdehyde dehydrogenase; glutamate-5-semialdehyde dehydrogenase; glutamate-gamma-semialdehyde dehydrogenase): NADP + Phosphate + L-Glutamate5-semialdehyde = NADPH + H+ + L-Glutamyl 5-phosphate
- ModelSEED rxn32479 (Glutamate-5-semialdehyde dehydrogenase; L-Glutamate-5-semialdehyde:NADP+ 5-oxidoreductase (phosphorylationg); L-glutamate-5-semialdehyde:NADP+ 5-oxidoreductase (phosphorylating); beta-glutamylphosphate reductase; gamma-glutamyl phosphate reductase; glutamate semialdehyde dehydrogenase; glutamate-5-semialdehyde dehydrogenase; glutamate-gamma-semialdehyde dehydrogenase; rxn345_p): NADPH + H+ + L-Glutamyl 5-phosphate = NADP + Phosphate + L-Glutamate5-semialdehyde
- ModelSEED rxn34566 (glutamate-5-semialdehyde dehydrogenase, mitochondria; Glutamate-5-semialdehyde dehydrogenase; L-Glutamate-5-semialdehyde:NADP+ 5-oxidoreductase (phosphorylationg); L-glutamate-5-semialdehyde:NADP+ 5-oxidoreductase (phosphorylating); R_G5DHm; beta-glutamylphosphate reductase; gamma-glutamyl phosphate reductase; glutamate semialdehyde dehydrogenase; glutamate-5-semialdehyde dehydrogenase; glutamate-gamma-semialdehyde dehydrogenase): NADPH + H+ + L-Glutamyl 5-phosphate = NADP + Phosphate + L-Glutamate5-semialdehyde
- ModelSEED rxn34567 (glutamate-5-semialdehyde dehydrogenase, glyoxysome; Glutamate-5-semialdehyde dehydrogenase; L-Glutamate-5-semialdehyde:NADP+ 5-oxidoreductase (phosphorylationg); L-glutamate-5-semialdehyde:NADP+ 5-oxidoreductase (phosphorylating); R_G5DHx; beta-glutamylphosphate reductase; gamma-glutamyl phosphate reductase; glutamate semialdehyde dehydrogenase; glutamate-5-semialdehyde dehydrogenase; glutamate-gamma-semialdehyde dehydrogenase): NADPH + H+ + L-Glutamyl 5-phosphate = NADP + Phosphate + L-Glutamate5-semialdehyde
- VMH G5SD: Nicotinamide adenine dinucleotide phosphate - reduced + h + L-Glutamate 5-phosphate => Nicotinamide adenine dinucleotide phosphate + hydrogenphosphate + L-Glutamate 5-semialdehyde
- VMH G5SDr: Nicotinamide adenine dinucleotide phosphate - reduced + h + L-Glutamate 5-phosphate => Nicotinamide adenine dinucleotide phosphate + hydrogenphosphate + L-Glutamate 5-semialdehyde
- VMH G5SDym: h + Nicotinamide adenine dinucleotide phosphate - reduced + L-Glutamate 5-phosphate => Nicotinamide adenine dinucleotide phosphate + hydrogenphosphate + L-Glutamate 5-semialdehyde
